CCDC124 (coiled-coil domain containing 124)
Signalling relations curated in SPIKE. Organism: Homo sapiens.

Upstream: MYC activates (+) CCDC124 by transcription regulation. MYC putative target genes [Zeller 2006, PMID 17093053]